# UMP/CMP kinase (PYR6, UniProt O04905)

Organism: Arabidopsis thaliana
Cofactors: Magnesium
EC: 2.7.4.14

## Function
UMP/CMP kinase is an enzyme in the cytosol that catalyzes a reaction in the pyrimidine deoxyribonucleosides salvage pathway whereby dCMP is converted into dCDP. It requires a magnesion ion cofactor.

## Reactions catalysed
Adenosine triphosphate + dCMP => Adenosine diphosphate + dCDP